MNXR166979: reaction in the MetaNetX namespace

Reaction: CO2 (MNXM13) + CoA (MNXM727276) + 3-dehydro-15-methylhexadecasphinganine (MNXM97099) = H(+) (MNXM1) + isopentadecanoyl-CoA (MNXM33350) + L-serine (MNXM737787)
Mass and charge balanced.
Compounds:
- CO2 (MNXM13; chebi:16526), CO2, charge 0, SMILES O=C=O
- CoA (MNXM727276; chebi:57287), C21H32N7O16P3S, charge -4, SMILES CC(C)(COP(=O)([O-])OP(=O)([O-])OC[C@H]1O[C@@H](N2C=NC3=C2N=CN=C3N)[C@H](O)[C@@H]1OP(=O)([O-])[O-])[C@@H](O)C(=O)NCCC(=O)NCCS
- 3-dehydro-15-methylhexadecasphinganine (MNXM97099; chebi:70828), C17H36NO2, charge 1, SMILES CC(C)CCCCCCCCCCCC(=O)[C@@H]([NH3+])CO
- H(+) (MNXM1; mnx:PROTON), H, charge 1, SMILES [H+]
- isopentadecanoyl-CoA (MNXM33350; chebi:70827), C36H60N7O17P3S, charge -4, SMILES CC(C)CCCCCCCCCCCC(=O)SCCNC(=O)CCNC(=O)[C@H](O)C(C)(C)COP(=O)([O-])OP(=O)([O-])OC[C@H]1O[C@@H](N2C=NC3=C2N=CN=C3N)[C@H](O)[C@@H]1OP(=O)([O-])[O-]
- L-serine (MNXM737787; chebi:33384), C3H7NO3, charge 0, SMILES [NH3+][C@@H](CO)C(=O)[O-]

The same reaction in each source database:
- Rhea 34595: isopentadecanoyl-CoA + L-serine + H(+) = 3-dehydro-15-methylhexadecasphinganine + CO2 + CoA
